C1y-C5x:N1a+*-*+O5x:C2y+C8y-C2y+C8y
KEGG reaction class RC01663 (atom-type changes at the reaction centre, the different atoms and the matched atoms)

[Substrate-product pairs]
  Kinobscurinone / Stealthin C

[Reactions]
  Kinobscurinone <=> Stealthin C (R06672)

[Pathways]
  Biosynthesis of type II polyketide products (rn01057)
